(-)-Glycinol (cpd00927) in ModelSEED biochemistry

formula C15H12O5, charge 0, mass 272.0; SMILES Oc1ccc2c(c1)OC[C@@]1(O)c3ccc(O)cc3O[C@@H]21; InChIKey QMXOFBXZEKTJIK-LSDHHAIUSA-N

Synonyms: (6aS,11aS)-3,6a,9-Trihydroxypterocarpan; (6aS,11aS)-3,6a,9-trihydroxypterocarpan; (6aS,11aS)-6a,11a-dihydro-6H-benzo[4,5]furo[3,2-c]chromene-3,6a,9-triol; (6aS-cis)-6H-Benzofuro(3,2-c)(1)benzopyran-3,6a,9(11aH)-triol; (6alphaS,11alphaS)-3,6alpha,9-trihydroxypterocarpan; 3,6,9-Trihydroxypterocarpan; 3,6,9-trihydroxypterocarpan; 6H-Benzofuro[3,2-c][1]benzopyran-3,6a,9(11aH)-triol

KEGG C01263; MetaCyc 6AS11AS-36A9-TRIHYDROXYPTEROCARPAN; ChEBI 15649

Formed in:
- NADPH + O2 + H+ + (6aR,11aR)-3,9-Dihydroxypterocarpan => H2O + NADP + (-)-Glycinol (rxn02470, EC 1.14.13.28)
- O2 + (6aR,11aR)-3,9-Dihydroxypterocarpan + Reduced flavin <=> H2O + H+ + (-)-Glycinol + Flavin (rxn42651, EC 1.14.14.93)
- O2 + (6aR,11aR)-3,9-Dihydroxypterocarpan + reduced [NADPH--hemoprotein reductase] <=> H2O + H+ + (-)-Glycinol + oxidized [NADPH--hemoprotein reductase] (rxn48977)
Consumed in:
- DMAPP + (-)-Glycinol => PPi + 2 H+ + Glyceollin (rxn02471, EC 2.5.1.36)
- DMAPP + (-)-Glycinol => PPi + Glyceocarpin (rxn05032, EC 2.5.1.36)
- DMAPP + (-)-Glycinol => PPi + 4-Dimethylallylglycinol (rxn05033, EC 2.5.1.36)